MNXR172803: linoleate 10R-lipoxygenase

Reaction: (8E,10R,12Z)-10-Hydroperoxy-8,12-octadecadienoate (MNXM1100166) = (9Z,12Z)-octadecadienoate (MNXM1108069) + O2 (MNXM735438)
Not balanced or not checked.
Compounds:
- (8E,10R,12Z)-10-Hydroperoxy-8,12-octadecadienoate (MNXM1100166; sabiorkM:31028)
- (9Z,12Z)-octadecadienoate (MNXM1108069; chebi:30245), C18H31O2, charge -1, SMILES CCCCC/C=C\C/C=C\CCCCCCCC(=O)[O-]
- O2 (MNXM735438; chebi:15379), O2, charge 0, SMILES O=O
EC numbers: 1.13.11.62 (linoleate 10R-lipoxygenase)

The same reaction in each source database:
- SABIO-RK 15014: O2 + Linoleate = (8E,10R,12Z)-10-Hydroperoxy-8,12-octadecadienoate
